Pathway figure: Loss of RB function triggers CIN by several mechanisms
Paper: RB's original CIN?. Julien Sage, et al. Genes Dev. 2010 Jul 1;24(13):1329-1333. PMC2895191, F1

Caption: Loss of RB function triggers CIN by several mechanisms. Inactivation of RB and its family members, p107 and p130, results in deregulated activation of E2F transcription factors. Targets of E2F include MAD2, a critical regulator of the spindle assembly checkpoint in mitosis, as well as enzymes that modify the structure of the DNA, such as the DNMT1 methyltransferase. In addition, loss of RB function may alter the activity of some of its binding partners involved in the control of chromatin structure, such as SUV4-20H. Similarly, loss of RB affects the function of complexes, such as condensin II complexes, involved in mitotic chromosome assembly. Finally, loss of RB family function may lead to the accumulation of DSBs due to defects during DNA replication, including under stress conditions. Altogether, this defines a complex regulatory network of transcriptional and post-transcriptional elements by which the RB pathway controls chromosomal stability at the G2/M transition of the cell cycle.
